Organism: Bos taurus
Type: enzyme
General function: Energy production and conversion

Associated metabolites:
NADH

Protein: NAD(+)-isocitrate dehydrogenase subunit 1 IDH1-C (gene IDH, UniProt Q9TVD2, BMDBP01101)